UDP-glucosamine
KEGG compound C02200
Also called: UDP-alpha-D-glucosamine

Properties
Formula: C15H25N3O16P2
Exact mass: 565.0710
Mol weight: 565.32

Reactions
UDP-glucosamine <=> UDP-galactosamine (R03881, EC 5.1.3.16)

Cross-references
PubChem: 5268
ChEBI: 13497
J-GLOBAL: J1.019.331A
